EIF3E: innate immunity interactions
Curated in InnateDB. Organism: Homo sapiens.

Complex of 11 interactors (physical association). coimmunoprecipitation, epithelial cell, cervical cancer cell line, PMID 18628297
EIF3E interacts with DDX3X (physical association). coimmunoprecipitation, epithelial cell, cervical cancer cell line, PMID 18628297; affinity chromatography technology, PMID 18628297
EIF3E interacts with EPAS1 (physical association). two hybrid, PMID 17324924; anti bait coimmunoprecipitation, epithelial cell, cervical cancer cell line, PMID 17324924
EIF3E interacts with Stat3 (physical association). pull down, epithelial cell, embryonic kidney cell line, PMID 24013128
EIF3E interacts with YWHAE (physical association). anti tag coimmunoprecipitation, epithelial cell, embryonic kidney cell line, PMID 20462248; affinity chromatography technology, PMID 20462248
EIF3E physically interacts with IFIT1 (physical interaction). anti tag coimmunoprecipitation, PMID 15561726